# Sialic acid-binding Ig-like lectin 10 (gene SIGLEC10, UniProt Q96LC7, HMDBP14238); also called Siglec-10, Siglec-like protein 2

Organism: Homo sapiens
Specific function: Putative adhesion molecule that mediates sialic-acid dependent binding to cells. Preferentially binds to alpha-2,3- or alpha-2,6-linked sialic acid (By similarity). The sialic acid recognition site may be masked by cis interactions with sialic acids on the same cell surface. In the immune response, seems to act as an inhibitory receptor upon ligand induced tyrosine phosphorylation by recruiting cytoplasmic phosphatase(s) via their SH2 domain(s) that block signal transduction through dephosphorylation of signaling molecules (PubMed:11284738, PubMed:12163025). Involved in negative regulation of B-cell antigen receptor signaling. The inhibition of B cell activation is dependent on PTPN6/SHP-1 (By similarity). In association with CD24 may be involved in the selective suppression of the immune response to danger-associated molecular patterns (DAMPs) such as HMGB1, HSP70 and HSP90 (By similarity). In association with CD24 may regulate the immune repsonse of natural killer (NK) cells (PubMed:25450598). Plays a role in the control of autoimmunity (By similarity). During initiation of adaptive immune responses by CD8-alpha(+) dendritic cells inhibits cross-presentation by impairing the formation of MHC class I-peptide complexes. The function seems to implicate recruitment of PTPN6/SHP-1, which dephosphorylates NCF1 of the NADPH oxidase complex consequently promoting phagosomal acidification (By similarity).
Domains: V-set (PF07686), Ig_2 (PF13895)

## Gene Ontology
Biological process: adaptive immune response; negative regulation of inflammatory response to wounding; cell adhesion; innate immune response
Cellular component: extracellular region; integral to membrane; plasma membrane
Molecular function: phosphatase binding; carbohydrate binding; SH2 domain binding; sialic acid binding

## References
PMID 14702039, PMID 15489334, PMID 12975309, PMID 15057824, PMID 19264983, PMID 11409878, PMID 11284738, PMID 11358961, PMID 25450598